Organism: Homo sapiens

Regulation collected from pathway and interaction resources:
1. BCL2L1 (Bcl-2-like protein 1) inhibits [this gene product] [Cui2007, HPRD, SPIKE, Wang; PMID 11054413, 16189514]
2. TP53 (Cellular tumor antigen p53) activates [this gene product] [SPIKE, Wang; PMID 18431400]
3. AR (Androgen receptor) regulates transcription of [this gene product] [HTRIdb; PMID 20610535]
4. CTCF (Transcriptional repressor CTCF) represses transcription of [this gene product] [ORegAnno, PAZAR, DoRothEA confidence A; PMID 22951020]
5. FOXP3 (Forkhead box protein P3) regulates transcription of [this gene product] [HTRIdb; PMID 20554955]
6. STAT1 (Signal transducer and activator of transcription 1-alpha/beta) induces transcription of [this gene product] [ExTRI, HOCOMOCO, JASPAR, NTNU.Curated, PAZAR, DoRothEA confidence C; PMID 16987558]
7. TP53 (Cellular tumor antigen p53) regulates transcription of [this gene product] [DoRothEA-reviews, PAZAR, DoRothEA confidence A; PMID 18431400]
8. hsa-miR-486-3p targets the mRNA of [this gene product] [miRTarBase; PMID 31815358]
9. hsa-miR-663a targets the mRNA of [this gene product] [miRTarBase; PMID 31815358]
10. Binding partners, no direction known: MELK [IntAct, SPIKE; PMID 17280616]

Intercellular roles and location: intracellular

Target: BCL2L14
Identifier: Q9BZR8
Protein name: Apoptosis facilitator Bcl-2-like protein 14